crocetin esters biosynthesis

Organisms with evidence: Gardenia jasminoides, Crocus sativus
Source: PlantCyc 17.0

Reaction steps:
1. UDP-α-D-glucose + crocetin => β-D-glucosyl crocetin + UDP (EC 2.4.1.271; RXN-8471)
   enzyme: crocetin glucosyltransferase [Crocus sativus], encoded by GLT2; evidence: PMID 15605174. Note: This enzyme was cloned, heterologously expressed in E. coli from which it was partially purified. It was shown to catalyze the glucosylation of crocetin. Although the exact nature of the products formed by this enzyme remain to be unequivocally confirmed, the enzyme was shown to catalyze specifically the glucosylation of crocetin, β-D-glucosyl crocetin and crocin-3.
   enzyme: UDP-glucose:crocetin 8,8'-glucosyltransferase [Crocus sativus], gene not recorded. Note: A protein with UDP-glucose:crocetin 8,8'-glucosyltransferase was partially purified from a Crocus sativus cell suspension culture. Studies of the characteristics of the enzyme showed it is most likely a dimer. From the original article referring to the partial purification of this enzyme, it was unclear as to whether the enzyme was only able to form the monoglucosylated form of crocetin or whether it could also form the diglucosyl ester and potentially the gentiobiosylglucosyl ester. A later study which further purified the enzyme, demonstrated that it could catalyze both the formation of β-D-glucosyl crocetin and bis(β-D-glucosyl) crocetin, but, apparently, not the glucosylation of crocin-3.
2. UDP-α-D-glucose + β-D-glucosyl crocetin => bis(β-D-glucosyl) crocetin + UDP (EC 2.4.1.271; RXN-8473)
   enzyme: crocetin monoglucosyl ester glucosyltransferase [Crocus sativus], encoded by GLT2; evidence: PMID 15605174. Note: This enzyme was cloned, heterologously expressed in E. coli from which it was partially purified. It was shown to catalyze the glucosylation of crocetin. Although the exact nature of the products formed by this enzyme remain to be unequivocally confirmed, the enzyme was shown to catalyze specifically the glucosylation of crocetin, β-D-glucosyl crocetin and crocin-3.
   enzyme: UDP-glucose:crocetin 8,8'-glucosyltransferase [Crocus sativus], gene not recorded. Note: A protein with UDP-glucose:crocetin 8,8'-glucosyltransferase was partially purified from a Crocus sativus cell suspension culture. Studies of the characteristics of the enzyme showed it is most likely a dimer. From the original article referring to the partial purification of this enzyme, it was unclear as to whether the enzyme was only able to form the monoglucosylated form of crocetin or whether it could also form the diglucosyl ester and potentially the gentiobiosylglucosyl ester. A later study which further purified the enzyme, demonstrated that it could catalyze both the formation of β-D-glucosyl crocetin and bis(β-D-glucosyl) crocetin, but, apparently, not the glucosylation of crocin-3.
3. UDP-α-D-glucose + bis(β-D-glucosyl) crocetin => H+ + crocin-2 + UDP (EC 2.4.1.330; RXN-8474)
   no enzyme is linked to this step in the database
4. UDP-α-D-glucose + β-D-glucosyl crocetin => H+ + crocin-3 + UDP (EC 2.4.1.330; RXN-8472)
   no enzyme is linked to this step in the database
   follows step 1
5. UDP-α-D-glucose + crocin-3 => crocin-2 + UDP (EC 2.4.1.271; RXN-8475)
   enzyme: crocetin monogentiobiosyl ester glucosyltransferase [Crocus sativus], encoded by GLT2; evidence: PMID 15605174. Note: This enzyme was cloned, heterologously expressed in E. coli from which it was partially purified. It was shown to catalyze the glucosylation of crocetin. Although the exact nature of the products formed by this enzyme remain to be unequivocally confirmed, the enzyme was shown to catalyze specifically the glucosylation of crocetin, β-D-glucosyl crocetin and crocin-3.
6. UDP-α-D-glucose + crocin-2 => H+ + crocin-1 + UDP (EC 2.4.1.330; RXN-8476)
   no enzyme is linked to this step in the database
   follows step 3

Genes (1): GLT2

Identifier: PWY-5398
Pathway class: Apocarotenoid Biosynthesis
Linked pathways: crocetin -> crocetin biosynthesis
Expected taxonomic range: Rubiaceae; Iridaceae
References: PMID 15605174, 16448211

Summary:
General Information: Saffron is characterized by its color, bitter taste and fragrance. All three attributes of this extremely expensive spice are due in large part to products of the degradation of the carotenoid zeaxanthin. The color is mainly due to a number of carotenoid glycosides derived from crocetin (this pathway). In contrast, picrocrocin is largely responsible for the bitter taste of this spice, whereas safranal is at the main constituent of its aroma (see crocetin biosynthesis). Crocetin is an insoluble aglycone compound, which, through sequential glucosylation, is converted to the soluble crocin-1. It is this carotenoid dye that gives food a rich golden-yellow hue. Crocetin can be converted by saffron cell suspension cultures into several glycosyl esters, which, in addition to those shown on the pathway diagram, include esters of the rare trisaccharide neapolitanose (O-β-D-glucopyranosyl-(1->2)-O-[β-D-glucopyranosyl-(1->6)]-β-D-glucose) in the compounds crocetin dineapolitanose ester, crocetin neapolitanose gentiobiosyl ester and crocetin neapolitanose glucosyl ester. Finally, although this pathway only present the most common all-trans compounds, cis isomers have also been identified [PMID 16448211]. In vivo, crocin-1 is the most abundant pigment found in the stigma of saffron and the fruit of Gardenia jasmonoides [PMID 16448211]. Enzymes of the pathway: Several enzymes have been identified that catalyze the glucosylation of crocetin. The only one, however, that has been cloned is the Crocus sativus crocetin glucosyltransferase [PMID 15605174]. This enzyme was shown to catalyze the glucosylation of crocetin. Although the exact nature of the products formed by this enzyme remain to be unequivocally confirmed, the enzyme was shown to catalyze specifically the glucosylation of crocetin, β-D-glucosyl crocetin and crocin-3 [PMID 15605174]. It is currently believed that more than one glucosyltransferase catalyze the glucosylation of crocetin.
